Isopropyl malate dehydrogenase htyC (gene HTYC, UniProt K0E689, HMDBP12312); also called L-homotyrosine biosynthetic cluster protein C

Organism: Aspergillus sp. ATCC 58397
EC: 1.1.1.85
Specific function: Isopropyl malate dehydrogenase; part of the gene cluster that mediates the de novo generation of L-homotyrosine from acetyl-CoA and 4-hydroxyphenyl-pyruvate (PubMed:22998630). L-homotyrosine is a building block of echinocandin B, a fungal lipidated cyclic hexapeptide that acts as an antifungal agent (PubMed:22998630). L-homotyrosine 4-hydroxyphenyl-pyruvate first undergoes an aldol-type condensation by htyA with the C-2 of acetyl-CoA followed by the release of CoA to form 2-(4-hydroxybenzyl)-malate (PubMed:22998630). This is followed by isomerization of 2-(4-hydroxy-benzyl)-malate to 3-(4-hydroxybenzyl)-malate by htyD (PubMed:22998630). Thereafter, 3-(4-hydroxybenzyl)-malate undergoes decarboxylation and oxidation to form 2-oxo-4-(4-hydroxybenzyl)butanoic acid, coupled to reduction of NAD(+) to NADH by htyC (PubMed:22998630). The product then undergoes transamination catalyzed by htyB to form L-homotyrosine (PubMed:22998630).
Domains: Iso_dh (PF00180)

Associated metabolites:
4-Hydroxybenzyl; Echinocandin B

Gene Ontology:
Biological process: leucine biosynthetic process; branched-chain amino acid biosynthetic process
Molecular function: 3-isopropylmalate dehydrogenase activity; magnesium ion binding; NAD binding

References:
PMID 22998630